MNXR196482: classical-complement-pathway C3/C5 convertase

Reaction: a complement C5 alpha chain + H2O = a complement C5 alpha' chain + C5a anaphylatoxin
Not balanced or not checked.
EC numbers: 3.4.21.43 (classical-complement-pathway C3/C5 convertase); 3.4.21.47 (alternative-complement-pathway C3/C5 convertase)

The same reaction in each source database:
- ModelSEED rxn41393: H2O + Complement-5-alpha = Complement-5-alpha-prime + MONOMER-12980
